msh2 (ZFIN:ZDB-GENE-040426-2932)
Organism: Danio rerio
Type: Gene Ontology causal activity model

Annotated activities:
- msh2 has guanine/thymine mispair binding [genetic interaction: PMID 15488992]
- msh2 acts causally upstream of or within mismatch repair [sequence similarity: PMID 15488992]
- msh2 acts causally upstream of or within maintenance of DNA repeat elements [mutant phenotype: PMID 18593904]